bisphenol A (Homo sapiens): relations recorded in Comparative Toxicogenomics Database

bisphenol A is used to produce hydroquinone.
bisphenol A reacts with benzene.